Regulon: ArgR regulon
Organism: Psychromonas sp. CNPT3
Source: RegPrecise 3
Regulator type: Transcription factor
Regulation mode: repressor (activator)
Size: 6 genes in 4 operons
Method: comparative genomics reconstruction; positions are relative to the first gene's start codon
Biological process: Arginine degradation; Arginine biosynthesis
Effector: Arginine
Regulator family: ArgR
Regulator locus tag: PCNPT3_03561
Regulog: ArgR - Psychromonadaceae/Aeromonadales

Regulated operons:
Operon argW-marC
  Site: AGTGCATATTTATGCAGA at -141 (score 4.7)
  argW (PCNPT3_05594): Predicted arginine uptake transporter, COG3314 family
  marC (PCNPT3_05589): Membrane protein, MarC family
Operon argR
  Sites: ATGGCATAAATAATCTAA at -232 (score 4.2); TATGCATCACTTTGCATA at -124 (score 4); AGTGCATACTTATGCACC at -94 (score 3.9)
  argR (PCNPT3_03561): Arginine metabolism transcriptional regulator ArgR
Operon argG-argH
  Sites: TGTAAATAGTTATTCATT at -339 (score 4.5); TTTGCATGTTTATGCAGT at -93 (score 4.3)
  argG (PCNPT3_02720): Argininosuccinate synthase (EC 6.3.4.5)
  argH (PCNPT3_02725): Argininosuccinate lyase (EC 4.3.2.1) / N-acetylglutamate synthase (EC 2.3.1.1)
Operon artI
  Sites: GGTGCATAAGTATGCACT at -306 (score 4.5); ATTTATTTTTTATGCAAA at -286 (score 4.2)
  artI (PCNPT3_03566): Arginine ABC transporter, substrate-binding protein
